Prdx5 (MGI:MGI:1859821)
GO-CAM causal activity model. Organism: Mus musculus.

Other statements:
- Prdx5 (located in mitochondrion (part of brain)) [high throughput direct assay: PMID 14651853]
- Prdx5 (located in mitochondrion (part of heart)) [high throughput direct assay: PMID 14651853]
- Prdx5 (located in mitochondrion (part of liver)) [high throughput direct assay: PMID 14651853]
- Prdx5 (located in mitochondrion (part of metanephros)) [high throughput direct assay: PMID 14651853]
- Prdx5 (located in mitochondrion) [high throughput direct assay: PMID 18614015]